A biochemical reaction

Equation:
CMP-N-acetylneuraminate + D-Galactosyl-N-acetyl-D-galactosaminyl-(N-acetylneuraminyl)-D-galactosyl-D-glucosylceramide <=> CMP + N-Acetylneuraminyl-D-galactosyl-N-acetyl-D-galactosaminyl-(N-acetylneuraminyl)-D-galactosyl-D-glucosylceramide

Compounds:
- CMP (C00055, C9H14N3O8P)
- CMP-N-acetylneuraminate (C00128, C20H31N4O16P)
- D-Galactosyl-N-acetyl-D-galactosaminyl-(N-acetylneuraminyl)-D-galactosyl-D-glucosylceramide (C04911, C56H96N3O31R)
- N-Acetylneuraminyl-D-galactosyl-N-acetyl-D-galactosaminyl-(N-acetylneuraminyl)-D-galactosyl-D-glucosylceramide (C04927, C67H113N4O39R)

Substrate-product pairs:
- CMP / CMP-N-acetylneuraminate (RC00009)
- D-Galactosyl-N-acetyl-D-galactosaminyl-(N-acetylneuraminyl)-D-galactosyl-D-glucosylceramide / N-Acetylneuraminyl-D-galactosyl-N-acetyl-D-galactosaminyl-(N-acetylneuraminyl)-D-galactosyl-D-glucosylceramide (RC00077)

Name of this reaction: CMP-N-acetylneuraminate:D-galactosyl-N-acetyl-D-galactosaminyl-(N-acetylneuraminyl)-D-galactosyl-D-glucosylceramide N-acetylneuraminyltransferase
KEGG reaction R04648

Enzymes:
- 2.4.99.3 Transferred to (EC 2.4.3.2)
- Transferred to 2.4.3.2 (EC 2.4.99.2)
- Transferred to 2.4.3.4 (EC 2.4.99.4)

Comment:
- Same as: R05942

Cross-references:
- RHEA: 18024
